MNXR135125: Poly(1,4-alpha-D-galacturonate) galacturonohydrolase

Reaction: beta-D-galacturonate = H2O
Not balanced or not checked.
Compounds:
- beta-D-galacturonate (MNXM1106181; chebi:85312), C6H9O7, charge -1, SMILES O=C([O-])[C@H]1O[C@@H](O)[C@H](O)[C@@H](O)[C@H]1O
- H2O (WATER; mnx:WATER), H2O, charge 0, SMILES [H]O[H]
EC numbers: 3.2.1.15 (endo-polygalacturonase); 3.2.1.67 (galacturonan 1,4-alpha-galacturonidase)

The same reaction in each source database:
- ModelSEED rxn06064 (Poly(1,4-alpha-D-galacturonate) galacturonohydrolase; Poly(1,4-alpha-D-galacturonide) galacturonohydrolase; R01982; exo-D-galacturonanase; exo-D-galacturonase; exopoly-D-galacturonase; exopolygalacturonase; galacturan 1,4-alpha-galacturonidase; poly(1,4-alpha-D-galacturonide) galacturonohydrolase; poly(galacturonate) hydrolase; poly[(1->4)-alpha-D-galacturonide] galacturonohydrolase): H2O = D-Galacturonate
- ModelSEED rxn15292 (Poly(1,4-alpha-D-galacturonate) galacturonohydrolase; R01982): H2O = galacturonate
